STAT (Signal Transducers and Activators of Transcription)
Signalling relations curated in SPIKE. Organism: Homo sapiens.

Family with members: STAT1, STAT2, STAT3, STAT4, STAT5A, STAT5B, STAT6
Upstream: JAK regulates (effect not stated) STAT by phosphorylation. Extracted automatically from Kegg XML filespath:hsa04630 [Kim 2007, PMID 17085014]
Upstream: IRF9 regulates (effect not stated) STAT. Extracted automatically from Kegg XML filespath:hsa04630
Upstream: CISH inhibits (-) STAT. Extracted automatically from Kegg XML filespath:hsa04630
Upstream: JAK activates (+) STAT by phosphorylation [Clevenger 2004, PMID 15509516]
Upstream: SOCS inhibits (-) STAT by indirect [Clevenger 2004, PMID 15509516]
Downstream: STAT regulates (effect not stated) PIM1 by transcription regulation. Extracted automatically from Kegg XML filespath:hsa04630
Downstream: STAT regulates (effect not stated) MYC by transcription regulation. Extracted automatically from Kegg XML filespath:hsa04630